cytokine tgf
Organism: Homo sapiens
Source: ICELLNET, functional category of intercellular communication
Parent category: ligand

Members (27):
1. AMH, BMP10, BMP15, BMP2, BMP4, BMP5, BMP6, BMP7, BMP8A, BMP8B, GDF1, GDF10, GDF11, GDF15, GDF2, GDF3, GDF5, GDF6, GDF7, GDF9, INHBA, INHBB, MSTN, NODAL, TGFB1, TGFB2, TGFB3